Xylene degradation in an unnamed organism
Subsystem of hp26695 (BioModels MODEL2404260001), a genome-scale metabolic model of an unnamed organism. It holds 1 reaction and 1 gene.
The model assigns no subsystems; reactions are grouped by the KEGG pathway of their KEGG reaction, so a group may be only a fragment of its pathway.

1. 4 oxalocrotonate tautomerase  pXylene (4OT2), EC 5.3.2.-
   2-Hydroxy-5-methyl-cis,cis-muconate <-> 2-oxo-5-methyl-cis-muconate  (cytosol)
   Genes: HP0924